Drug group: Tramadol
KEGG drug group DG00824

Class:
* Neuropsychiatric agent
* DG01564  Opioid receptor agonist
* DG01563  mu-Opioid receptor agonist
* Analgesic
* DG01984  Opioid analgesics
* Metabolizing enzyme substrate
* DG01644  CYP2D6 substrate
* DG01633  CYP3A/CYP3A4 substrate
* DG02913  CYP3A4 substrate

Members:
* D08623  Tramadol (INN)
* D01355  Tramadol hydrochloride (JP19/USP)  <JP/US>

Comment:
* ATC code: N02AX02
